Reaction: 1,2-Diacyl-sn-glycerol(16:1(9Z)/20:5(5Z,8Z,11Z,14Z,17Z)) + Phosphatidylcholine(14:0/18:1(9Z)) = 1-14:0-2-lysophosphatidylcholine + Triacylglycerol (16:1(9Z)/20:5(5Z,8Z,11Z,14Z,17Z)/18:1(9Z))
Not balanced or not checked.

The same reaction in each source database:
- BiGG: 1-14:0-2-lysophosphatidylcholine + Triacylglycerol (16:1(9Z)/20:5(5Z,8Z,11Z,14Z,17Z)/18:1(9Z)) = 1,2-Diacyl-sn-glycerol(16:1(9Z)/20:5(5Z,8Z,11Z,14Z,17Z)) + Phosphatidylcholine(14:0/18:1(9Z))

Names: Phospholipid: diacylglycerol acyltransferase (16:1(9Z)/20:5(5Z,8Z,11Z,14Z,17Z)/18:1(9Z))

Source identifiers: BiGG PLDAGAT_HDE_EPA_OLE_PC_1_c
MetaNetX MNXR161324
